Aquaporins
Organism: Homo sapiens
Source: HGNC, mainclass

Members (14):
- AQP1, AQP10, AQP11, AQP12A, AQP12B, AQP2, AQP3, AQP4, AQP5, AQP6, AQP7, AQP8, AQP9, MIP